Pathway figure: Endoplasmic reticulum stress targeted therapy for breast cancer
Paper: Endoplasmic reticulum stress targeted therapy for breast cancer. Di Xu, et al. Cell Commun Signal. 2022;20:174. PMC9639265, F4
Possible Homo sapiens genes, matched automatically to the figure's text: XBP1, MYC, HIF1A, ATF4
Possible Mus musculus genes, matched automatically to the figure's text: Xbp1, Myc, Hif1a, Atf4

Caption: UPR Signaling in TNBC. In TNBC cells, the IRE1α–XBP1s pathway can interact with HIF1α and c-MYC to participate in cell survival, angiogenesis, and invasion. Meanwhile, the PERK–eIF2α pathway activates either the peIF2α–ATF4 pathway or the transcription factor NRF2 to induce autophagy and redox control. The drugs targeting ERS-associated signaling pathways in TNBC are listed. Red represents pathway inhibitors and green represents pathway activators
